Organism: Homo sapiens
Source: CollecTRI2
Regulator class: DNA-binding transcription factor
Content: signed links from curated resources and from text mining of abstracts (ExTRI2); counts in brackets are statements of an increase or a decrease

Targets with no sign in the literature, given a positive sign by the database's default rules (1):
- SLC26A9 (solute carrier family 26 member 9): NTNU Curated; PMID 20171206

Regulator: HMX2 (H6 family homeobox 2)
